Reactions and enzymes of one metabolic pathway
- isoprene synthase (EC 4.2.3.27): dimethylallyl diphosphate = isoprene + diphosphate
   note: natural substrates
   ids: KEGG R08199; MetaCyc 4.2.3.27-RXN; SABIO-RK 15631; BRENDA BR48809
Gene names in square brackets are Swiss-Prot proteins with that EC number.

Pathway: isoprene biosynthesis I (MetaCyc pathway; reactions matched in BKMS-react)